methylxanthine N(1)-demethylase
Rhea reaction RHEA:36283

Enzyme classification: EC 1.14.13.178, methylxanthine N(1)-demethylase
Equation: 1,7-dimethylxanthine + NADPH + O2 + H(+) = 7-methylxanthine + formaldehyde + NADP(+) + H2O
Left side:
- 1,7-dimethylxanthine: CHEBI:25858; formula C7H8N4O2, charge 0; SMILES Cn1c(=O)[nH]c2ncn(C)c2c1=O
- NADPH [NADPH(4−)]: CHEBI:57783; formula C21H26N7O17P3, charge -4; SMILES NC(=O)C1=CN([C@@H]2O[C@H](COP(=O)([O-])OP(=O)([O-])OC[C@H]3O[C@@H](n4cnc5c(N)ncnc54)[C@H](OP(=O)([O-])[O-])[C@@H]3O)[C@@H](O)[C@H]2O)C=CC1
- O2 [dioxygen]: CHEBI:15379; formula O2, charge 0; SMILES O=O
- H(+) [hydron]: CHEBI:15378; formula H, charge 1; SMILES [H+]
Right side:
- 7-methylxanthine: CHEBI:48991; formula C6H6N4O2, charge 0; SMILES Cn1cnc2[nH]c(=O)[nH]c(=O)c21
- formaldehyde: CHEBI:16842; formula CH2O, charge 0; SMILES C=O
- NADP(+) [NADP(3−)]: CHEBI:58349; formula C21H25N7O17P3, charge -3; SMILES NC(=O)c1ccc[n+]([C@@H]2O[C@H](COP(=O)([O-])OP(=O)([O-])OC[C@H]3O[C@@H](n4cnc5c(N)ncnc54)[C@H](OP(=O)([O-])[O-])[C@@H]3O)[C@@H](O)[C@H]2O)c1
- H2O [water]: CHEBI:15377; formula H2O, charge 0; SMILES O
Reaction SMILES (left to right): CN1C=NC2=C1C(=O)N(C)C(=O)N2.NC(=O)C1=CN([C@@H]2O[C@H](COP(=O)([O-])OP(=O)([O-])OC[C@H]3O[C@@H](N4C=NC5=C4N=CN=C5N)[C@H](OP(=O)([O-])[O-])[C@@H]3O)[C@@H](O)[C@H]2O)C=CC1.O=O.[H+]>>CN1C=NC2=C1C(=O)NC(=O)N2.[H]C([H])=O.NC(=O)C1=CC=C[N+]([C@@H]2O[C@H](COP(=O)([O-])OP(=O)([O-])OC[C@H]3O[C@@H](N4C=NC5=C4N=CN=C5N)[C@H](OP(=O)([O-])[O-])[C@@H]3O)[C@@H](O)[C@H]2O)=C1.[H]O[H]
Status: approved, chemically balanced.
Cross-references: MetaCyc RXN-11517; KEGG R07958

Enzymes curated in Swiss-Prot (1 proteins, 1 organisms):
- Pseudomonas putida (Arthrobacter siderocapsulatus): ndmA, Methylxanthine N1-demethylase NdmA (H9N289; experimental; PMID:22328667)

Literature: PMID:22328667, PMID:20966097
